SEC11A (Homo sapiens): relations recorded in Recon X
These relations were computed from reaction records, so a cited paper may support only one of the underlying steps.

SEC11A controls consumption of Protein N6,N6,N6-trimethyl-L-lysine.
SEC11A controls production of N(6),N(6),N(6)-trimethyl-L-lysine.
SEC11A is in a complex with SEC11C; SPCS1 [PMID 14681455, 34388369]; SPCS2 [PMID 14681455, 34388369]; SPCS3 [PMID 14681455, 34388369].